Compound: Acarbose 7IV-phosphate
KEGG compound C21156
Also called: Acarbose 7-phosphate

Properties
- Formula: C25H44NO21P
- Exact mass: 725.2143
- Mol weight: 725.58

Reactions
- ATP + Acarbose <=> ADP + Acarbose 7IV-phosphate (R11184, EC 2.7.1.187)
- dTDP-acarviose-7-phosphate <=> Acarbose 7IV-phosphate (R11248)
- Acarbose 7IV-phosphate <=> Acarbose (R11305)

Pathways
- Acarbose and validamycin biosynthesis (map00525)
- Metabolic pathways (map01100)
- Biosynthesis of secondary metabolites (map01110)

Modules
- Acarbose biosynthesis, sedoheptulopyranose-7P => acarbose (M00814)

Cross-references
- PubChem: 313369416
